Possible Homo sapiens genes, matched automatically to the figure's text: LRP5L, RPL23AP2, CYP4F8, CYP4F3, TAF5L

Caption: Brief Description of Targets and their Pathways. Blue coloured boxes represent lncRNAs and grey coloured boxes represent their cis‐ and trans‐regulating mRNA targets. Red coloured lines with heads represent targets and arrows represent their relevant signalling pathways. The oval pink coloured boxes represent cellular mechanisms, regulated by these pathways. The dotted circle represents the target genes which are present in the HER2 positive subtype whereas the red star represents target genes common in both TNBC and HER2 positive subtype. LRP5L regulates the Wnt signalling pathway by binding to the Wnt ligand. This pathway has a crucial role in breast cancer. AL022324.3 and Z99916.3 were found to be breast cancer targets, but their pathways are not annotated yet. CYP4F3 and CYP4F8 genes regulate arachidonic acid (AA) metabolism and transform arachidonic acids to epoxyeicosatrienoic acid (EETs) which are involved in angiogenesis and contribute to the tumour progression. TAF5L regulates pigment epithelium‐derived factor (PEDF) induced signalling and the G‐protein coupled receptor (GPCR) pathway which are also the major contributors to the breast cancer pathways
Paper: Long non‐coding RNAs and their targets as potential biomarkers in breast cancer. Maryam Khalid, et al. IET Syst Biol. 2021 Sep;15(5):137-147. PMC8675856, F8
Pathway figure: Long non‐coding RNAs and their targets as potential biomarkers in breast cancer
